5alpha-cholestan-3-one:NADP+ delta4-oxidoreductase
KEGG reaction R02610

[Equation]
5alpha-Cholestan-3-one + NADP+ <=> Cholest-4-en-3-one + NADPH + H+

[Compounds]
  NADPH (C00005, C21H30N7O17P3)
  NADP+ (C00006, C21H29N7O17P3)
  H+ (C00080, H)
  Cholest-4-en-3-one (C00599, C27H44O)
  5alpha-Cholestan-3-one (C03238, C27H46O)

[Substrate-product pairs]
  NADPH / NADP+ (RC00001)
  Cholest-4-en-3-one / 5alpha-Cholestan-3-one (RC00145)

[Enzymes]
  1.3.1.31 2-enoate reductase (EC 1.3.1.22)

[Cross-references]
  RHEA: 24555
